Curated chemical-gene interactions, Comparative Toxicogenomics Database (part 22 of 22)
Organism: Rattus norvegicus

- notoginsenoside R1 inhibits the reaction [[the compound co-treated with [the compound deficiency co-treated with Glucose deficiency]] results in decreased regulation of actin cytoskeleton organization], in Myocytes, Cardiac, Cell Line (PMID 25305180)
- [the compound co-treated with [the compound deficiency co-treated with Glucose deficiency]] results in decreased regulation of actin cytoskeleton organization, in Myocytes, Cardiac (PMID 25305180)
- Y 27632 inhibits the reaction [[the compound co-treated with [the compound deficiency co-treated with Glucose deficiency]] results in decreased regulation of actin cytoskeleton organization], in Myocytes, Cardiac, Cell Line (PMID 25305180)
- [6-formylindolo(3,2-b)carbazole co-treated with the compound deficiency] affects regulation of blood pressure, in Heart Ventricles (PMID 33836606)
- AHR gene mutant form inhibits the reaction [[Qingdai compound co-treated with the compound deficiency] affects regulation of blood pressure], in Heart Ventricles (PMID 33836606)
- [Glyburide co-treated with the compound deficiency] results in increased regulation of blood pressure, in Cardiovascular System (PMID 15564447)
- [Qingdai compound co-treated with the compound deficiency] affects regulation of blood pressure, in Heart Ventricles (PMID 33836606)
- [Semaxinib co-treated with the compound deficiency] results in increased regulation of blood pressure, in Pulmonary Artery (PMID 16698853)
- Simvastatin inhibits the reaction [[Semaxinib co-treated with the compound deficiency] results in increased regulation of blood pressure], in Pulmonary Artery (PMID 16698853)
- the compound deficiency results in increased regulation of cell growth by extracellular stimulus, in Myocytes, Cardiac, Cells, Cultured (PMID 25937560)
- Trimetazidine inhibits the reaction [the compound deficiency results in increased regulation of cell growth by extracellular stimulus], in Myocytes, Cardiac, Cells, Cultured (PMID 25937560)
- 2-(4-(2-carboxyethyl)phenethylamino)-5'-N-ethylcarboxamidoadenosine inhibits the reaction [the compound deficiency affects regulation of heart rate], in Heart Ventricles (PMID 27289578)
- Nicotine inhibits the reaction [the compound deficiency results in increased regulation of heart rate], in Heart (PMID 9181671)
- the compound deficiency affects regulation of heart rate, in Heart Ventricles (PMID 27289578)
- the compound deficiency results in decreased regulation of heart rate, in Heart (PMID 9181671)
- the compound deficiency results in increased regulation of heart rate, in Heart (PMID 9181671)
- 2-(4-(2-carboxyethyl)phenethylamino)-5'-N-ethylcarboxamidoadenosine inhibits the reaction [the compound deficiency affects regulation of lung blood pressure], in Pulmonary Artery (PMID 27289578)
- the compound deficiency affects regulation of lung blood pressure, in Pulmonary Artery (PMID 27289578)
- the compound deficiency affects regulation of MAPK cascade, in Lung, Microvessels, Endothelial Cells, Cell Line (PMID 11278616)
- chelerythrine inhibits the reaction [Sevoflurane inhibits the reaction [the compound deficiency affects regulation of membrane potential]], in CA1 Region, Hippocampal, Neurons (PMID 17291693)
- the compound deficiency affects regulation of membrane potential, in CA1 Region, Hippocampal, Neurons (PMID 17291693)
- Sevoflurane inhibits the reaction [the compound deficiency affects regulation of membrane potential], in CA1 Region, Hippocampal, Neurons (PMID 17291693)
- [Blood Glucose deficiency co-treated with the compound deficiency] results in increased regulation of microglia differentiation, in CA1 Region, Hippocampal (PMID 29560022)
- [[Blood Glucose deficiency co-treated with the compound deficiency] results in increased regulation of microglia differentiation] which results in increased expression of CD68 protein, in CA1 Region, Hippocampal (PMID 29560022)
- [[Blood Glucose deficiency co-treated with the compound deficiency] results in increased regulation of microglia differentiation] which results in increased expression of MRC1 protein, in CA1 Region, Hippocampal (PMID 29560022)
- HU 308 affects the reaction [[Blood Glucose deficiency co-treated with the compound deficiency] results in increased regulation of microglia differentiation], in CA1 Region, Hippocampal (PMID 29560022)
- iodopravadoline inhibits the reaction [peoniflorin affects the reaction [[Blood Glucose deficiency co-treated with the compound deficiency] results in increased regulation of microglia differentiation]], in CA1 Region, Hippocampal (PMID 29560022)
- peoniflorin affects the reaction [[Blood Glucose deficiency co-treated with the compound deficiency] results in increased regulation of microglia differentiation], in CA1 Region, Hippocampal (PMID 29560022)
- cobaltiprotoporphyrin inhibits the reaction [the compound deficiency affects regulation of mitochondrial membrane potential], in Myocytes, Cardiac, Cells, Cultured (PMID 24658657)
- Estradiol inhibits the reaction [[the compound deficiency co-treated with the compound] affects regulation of mitochondrial membrane potential], in Myocytes, Cardiac (PMID 24465521)
- naringin inhibits the reaction [[the compound deficiency co-treated with the compound] affects regulation of mitochondrial membrane potential], in Heart, Myoblasts, Cell Line (PMID 25773745)
- the compound deficiency affects regulation of mitochondrial membrane potential, in Myocytes, Cardiac, Cells, Cultured (PMID 24658657)
- [the compound deficiency co-treated with the compound] affects regulation of mitochondrial membrane potential, in Heart, Myoblasts, Cell Line (PMID 25773745)
- [the compound deficiency co-treated with the compound] affects regulation of mitochondrial membrane potential, in Myocytes, Cardiac (PMID 24465521)
- the compound inhibits the reaction [Carbon Monoxide affects regulation of mitochondrial membrane potential], in Astrocytes, Cells, Cultured (PMID 25562542)
- tin protoporphyrin IX inhibits the reaction [cobaltiprotoporphyrin inhibits the reaction [the compound deficiency affects regulation of mitochondrial membrane potential]], in Myocytes, Cardiac, Cells, Cultured (PMID 24658657)
- [the compound deficiency co-treated with Glucose deficiency] affects regulation of synaptic plasticity, in CA1 Region, Hippocampal (PMID 25966616)
- the compound deficiency inhibits the reaction [Caffeine results in increased release of sequestered calcium ion into cytosol by sarcoplasmic reticulum], in Myocytes, Cardiac, Cells, Cultured (PMID 25937560)
- the compound deficiency results in decreased release of sequestered calcium ion into cytosol by sarcoplasmic reticulum, in Myocytes, Cardiac, Cells, Cultured (PMID 25937560)
- Trimetazidine inhibits the reaction [the compound deficiency inhibits the reaction [Caffeine results in increased release of sequestered calcium ion into cytosol by sarcoplasmic reticulum]], in Myocytes, Cardiac, Cells, Cultured (PMID 25937560)
- Trimetazidine inhibits the reaction [the compound deficiency results in decreased release of sequestered calcium ion into cytosol by sarcoplasmic reticulum], in Myocytes, Cardiac, Cells, Cultured (PMID 25937560)
- the compound deficiency results in increased response to catechin, in Pulmonary Artery, Muscle, Smooth, Vascular, Myocytes, Smooth Muscle (PMID 28478070)
- [[Antagomirs results in decreased expression of MIR30C1 mRNA] which results in increased response to ischemia] results in increased susceptibility to [[the compound deficiency co-treated with Blood Glucose deficiency] co-treated with [the compound co-treated with Blood Glucose]], in Myocardium (PMID 34217758)
- [MIR30C1 mRNA results in decreased response to ischemia] results in decreased susceptibility to [[the compound deficiency co-treated with Blood Glucose deficiency] co-treated with [the compound co-treated with Blood Glucose]], in Myocardium (PMID 34217758)
- [the compound deficiency co-treated with Blood Glucose deficiency] results in increased response to ischemia, in Heart (PMID 33729688)
- the compound deficiency results in increased response to ischemia, in Lung (PMID 20740350)
- [Streptozocin results in increased response to ischemia] results in increased susceptibility to [the compound deficiency co-treated with Blood Glucose deficiency], in Myocytes, Cardiac (PMID 30611788)
- [GSR protein co-treated with the compound] affects response to oxidative stress, in Brain (PMID 2343184)
- Melatonin inhibits the reaction [the compound results in increased response to oxidative stress], in Lung (PMID 15147832)
- the compound results in increased response to oxidative stress, in Lung (PMID 15147832)
- [the compound deficiency co-treated with Blood Glucose deficiency] results in increased ripoptosome assembly involved in necroptotic process, in Intestinal Mucosa (PMID 29605020)
- [Nitrites co-treated with the compound deficiency] results in increased succinate dehydrogenase (ubiquinone) activity, in Aorta, Myocytes, Smooth Muscle, Cells, Cultured (PMID 22892143)
- BQ 788 inhibits the reaction [[the compound deficiency affects superoxide anion generation] which results in increased abundance of Superoxides], in Pulmonary Artery, Myocytes, Smooth Muscle, Cells, Cultured (PMID 34478853)
- Estradiol inhibits the reaction [[the compound deficiency co-treated with the compound] results in increased superoxide anion generation], in Myocytes, Cardiac (PMID 24465521)
- the compound deficiency affects superoxide anion generation, in Pulmonary Artery (PMID 34478853)
- the compound deficiency affects superoxide anion generation, in Pulmonary Artery, Myocytes, Smooth Muscle, Cells, Cultured (PMID 34478853)
- [the compound deficiency affects superoxide anion generation] which results in increased abundance of Superoxides, in Pulmonary Artery (PMID 34478853)
- [the compound deficiency affects superoxide anion generation] which results in increased abundance of Superoxides, in Pulmonary Artery, Myocytes, Smooth Muscle, Cells, Cultured (PMID 34478853)
- [the compound deficiency co-treated with the compound] results in increased superoxide anion generation, in Myocytes, Cardiac (PMID 24465521)
- tempol inhibits the reaction [[the compound deficiency affects superoxide anion generation] which results in increased abundance of Superoxides], in Pulmonary Artery, Myocytes, Smooth Muscle, Cells, Cultured (PMID 34478853)
- carnosol inhibits the reaction [the compound deficiency results in decreased superoxide dismutase activity], in Lung (PMID 20740350)
- naringin inhibits the reaction [[the compound deficiency co-treated with the compound] results in decreased superoxide dismutase activity], in Heart, Myoblasts, Cell Line (PMID 25773745)
- norwogonin inhibits the reaction [the compound deficiency results in decreased superoxide dismutase activity], in PC12 Cells (PMID 33413359)
- NUCB2 protein inhibits the reaction [the compound results in decreased superoxide dismutase activity], in Lung (PMID 38511245)
- NUCB2 protein inhibits the reaction [the compound results in decreased superoxide dismutase activity], in Pulmonary Alveoli, Epithelial Cells, Cells, Cultured (PMID 38511245)
- [the compound deficiency co-treated with Glucose deficiency co-treated with the compound] results in decreased superoxide dismutase activity, in PC12 Cells (PMID 23421680)
- [the compound deficiency co-treated with the compound] results in decreased superoxide dismutase activity, in Heart, Myoblasts, Cell Line (PMID 25773745)
- the compound deficiency results in decreased superoxide dismutase activity, in PC12 Cells (PMID 33413359)
- the compound deficiency results in decreased superoxide dismutase activity, in Lung (PMID 20740350)
- the compound results in decreased superoxide dismutase activity, in Lung (PMID 38511245)
- the compound results in decreased superoxide dismutase activity, in Pulmonary Alveoli, Epithelial Cells, Cells, Cultured (PMID 38511245)
- Resveratrol inhibits the reaction [[the compound deficiency co-treated with Glucose deficiency co-treated with the compound] results in decreased superoxide dismutase activity], in PC12 Cells (PMID 23421680)
- Rutin inhibits the reaction [the compound deficiency results in decreased superoxide dismutase activity], in PC12 Cells (PMID 33413359)
- [the compound deficiency co-treated with Blood Glucose deficiency] affects trinitrotoluene metabolic process, in Serum (PMID 26464617)
- [[the compound deficiency co-treated with Blood Glucose deficiency] affects trinitrotoluene metabolic process] which results in increased abundance of Trinitrotoluene, in Serum (PMID 26464617)
- Resveratrol inhibits the reaction [[the compound deficiency co-treated with Blood Glucose deficiency] affects trinitrotoluene metabolic process], in Serum (PMID 26464617)
- Resveratrol inhibits the reaction [[[the compound deficiency co-treated with Blood Glucose deficiency] affects trinitrotoluene metabolic process] which results in increased abundance of Trinitrotoluene], in Serum (PMID 26464617)
- [calcium peroxide results in increased abundance of the compound] which results in increased type B pancreatic cell proliferation, in Insulin-Secreting Cells (PMID 22371586)
- [Nitrites co-treated with the compound deficiency] results in increased ubiquinol-cytochrome-c reductase activity, in Aorta, Myocytes, Smooth Muscle, Cells, Cultured (PMID 22892143)
- coenzyme Q10 inhibits the reaction [the compound results in increased ubiquinone metabolic process], in Kidney (PMID 35212449)
- coenzyme Q10 inhibits the reaction [[the compound results in increased ubiquinone metabolic process] which results in decreased abundance of ubiquinone 9], in Kidney (PMID 35212449)
- [the compound co-treated with coenzyme Q10] results in increased ubiquinone metabolic process, in Heart (PMID 35212449)
- [the compound co-treated with coenzyme Q10] results in increased ubiquinone metabolic process, in Liver (PMID 35212449)
- [the compound co-treated with coenzyme Q10] results in increased ubiquinone metabolic process, in Brain (PMID 35212449)
- [the compound co-treated with coenzyme Q10] results in increased ubiquinone metabolic process, in Lung (PMID 35212449)
- [[the compound co-treated with coenzyme Q10] results in increased ubiquinone metabolic process] which results in decreased abundance of ubiquinone 9, in Heart (PMID 35212449)
- [[the compound co-treated with coenzyme Q10] results in increased ubiquinone metabolic process] which results in increased abundance of coenzyme Q10, in Heart (PMID 35212449)
- [[the compound co-treated with coenzyme Q10] results in increased ubiquinone metabolic process] which results in increased abundance of coenzyme Q10, in Liver (PMID 35212449)
- [[the compound co-treated with coenzyme Q10] results in increased ubiquinone metabolic process] which results in increased abundance of coenzyme Q10, in Brain (PMID 35212449)
- [[the compound co-treated with coenzyme Q10] results in increased ubiquinone metabolic process] which results in increased abundance of coenzyme Q10, in Lung (PMID 35212449)
- [[the compound co-treated with coenzyme Q10] results in increased ubiquinone metabolic process] which results in increased abundance of ubiquinone 9, in Liver (PMID 35212449)
- [[the compound co-treated with coenzyme Q10] results in increased ubiquinone metabolic process] which results in increased abundance of ubiquinone 9, in Brain (PMID 35212449)
- [[the compound co-treated with coenzyme Q10] results in increased ubiquinone metabolic process] which results in increased abundance of ubiquinone 9, in Lung (PMID 35212449)
- the compound results in increased ubiquinone metabolic process, in Brain (PMID 35212449)
- the compound results in increased ubiquinone metabolic process, in Lung (PMID 35212449)
- the compound results in increased ubiquinone metabolic process, in Kidney (PMID 35212449)
- [the compound results in increased ubiquinone metabolic process] which results in decreased abundance of ubiquinone 9, in Kidney (PMID 35212449)
- [the compound results in increased ubiquinone metabolic process] which results in increased abundance of coenzyme Q10, in Brain (PMID 35212449)
- [the compound results in increased ubiquinone metabolic process] which results in increased abundance of ubiquinone 9, in Brain (PMID 35212449)
- [the compound results in increased ubiquinone metabolic process] which results in increased abundance of ubiquinone 9, in Lung (PMID 35212449)
- bisphenol A diglycidyl ether inhibits the reaction [estradiol 3-benzoate inhibits the reaction [[the compound deficiency co-treated with Blood Glucose deficiency] affects urate metabolic process]], in Serum (PMID 27363640)
- bisphenol A diglycidyl ether inhibits the reaction [estradiol 3-benzoate inhibits the reaction [[[the compound deficiency co-treated with Blood Glucose deficiency] affects urate metabolic process] which results in increased abundance of Uric Acid]], in Serum (PMID 27363640)
- bisphenol A diglycidyl ether inhibits the reaction [estradiol 3-benzoate inhibits the reaction [[the compound deficiency co-treated with Blood Glucose deficiency] results in decreased urate metabolic process]], in Serum (PMID 27363640)
- bisphenol A diglycidyl ether inhibits the reaction [estradiol 3-benzoate inhibits the reaction [[[the compound deficiency co-treated with Blood Glucose deficiency] results in decreased urate metabolic process] which results in increased abundance of Urea]], in Serum (PMID 27363640)
- estradiol 3-benzoate inhibits the reaction [[the compound deficiency co-treated with Blood Glucose deficiency] affects urate metabolic process], in Serum (PMID 27363640)
- estradiol 3-benzoate inhibits the reaction [[[the compound deficiency co-treated with Blood Glucose deficiency] affects urate metabolic process] which results in increased abundance of Uric Acid], in Serum (PMID 27363640)
- estradiol 3-benzoate inhibits the reaction [[the compound deficiency co-treated with Blood Glucose deficiency] results in decreased urate metabolic process], in Serum (PMID 27363640)
- estradiol 3-benzoate inhibits the reaction [[[the compound deficiency co-treated with Blood Glucose deficiency] results in decreased urate metabolic process] which results in increased abundance of Urea], in Serum (PMID 27363640)
- [the compound deficiency co-treated with Blood Glucose deficiency] affects urate metabolic process, in Serum (PMID 27363640)
- [[the compound deficiency co-treated with Blood Glucose deficiency] affects urate metabolic process] which results in increased abundance of Uric Acid, in Serum (PMID 27363640)
- [the compound deficiency co-treated with Blood Glucose deficiency] results in decreased urate metabolic process, in Serum (PMID 25214260, 27363640)
- [[the compound deficiency co-treated with Blood Glucose deficiency] results in decreased urate metabolic process] which results in increased abundance of Urea, in Serum (PMID 25214260, 27363640)
- RSVA314 inhibits the reaction [[the compound deficiency co-treated with Blood Glucose deficiency] results in decreased urate metabolic process], in Serum (PMID 25214260)
- RSVA314 inhibits the reaction [[[the compound deficiency co-treated with Blood Glucose deficiency] results in decreased urate metabolic process] which results in increased abundance of Urea], in Serum (PMID 25214260)
- RSVA405 inhibits the reaction [[the compound deficiency co-treated with Blood Glucose deficiency] results in decreased urate metabolic process], in Serum (PMID 25214260)
- RSVA405 inhibits the reaction [[[the compound deficiency co-treated with Blood Glucose deficiency] results in decreased urate metabolic process] which results in increased abundance of Urea], in Serum (PMID 25214260)
- NGF protein inhibits the reaction [Quercetin inhibits the reaction [the compound deficiency results in increased vascular associated smooth muscle cell migration]], in Pulmonary Artery, Myocytes, Smooth Muscle (PMID 26476374)
- the compound deficiency results in increased vascular associated smooth muscle cell migration, in Pulmonary Artery, Myocytes, Smooth Muscle (PMID 26476374)
- Quercetin inhibits the reaction [the compound deficiency results in increased vascular associated smooth muscle cell migration], in Pulmonary Artery, Myocytes, Smooth Muscle (PMID 26476374)
- 2-aminoethyl diphenylborinate inhibits the reaction [the compound deficiency promotes the reaction [EDN1 protein results in increased vasoconstriction]], in Pulmonary Artery (PMID 34478853)
- Bosentan inhibits the reaction [the compound deficiency promotes the reaction [EDN1 protein results in increased vasoconstriction]], in Pulmonary Artery (PMID 34478853)
- BQ 788 inhibits the reaction [the compound deficiency promotes the reaction [EDN1 protein results in increased vasoconstriction]], in Pulmonary Artery (PMID 34478853)
- Buthionine Sulfoximine inhibits the reaction [the compound deficiency results in increased vasoconstriction], in Lung (PMID 2817583)
- Cadmium inhibits the reaction [[Halothane co-treated with the compound deficiency] inhibits the reaction [Serotonin results in increased vasoconstriction]], in Pulmonary Artery (PMID 11736687)
- [Calcium co-treated with the compound co-treated with Cadmium] promotes the reaction [Serotonin results in increased vasoconstriction], in Pulmonary Artery (PMID 11736687)
- [Calcium deficiency co-treated with the compound deficiency co-treated with Verapamil] promotes the reaction [Serotonin results in increased vasoconstriction], in Pulmonary Artery (PMID 11736687)
- Calcium deficiency inhibits the reaction [[Halothane co-treated with the compound deficiency] inhibits the reaction [Serotonin results in increased vasoconstriction]], in Pulmonary Artery (PMID 11736687)
- cyclo(Trp-Asp-Pro-Val-Leu) inhibits the reaction [the compound deficiency promotes the reaction [EDN1 protein results in increased vasoconstriction]], in Pulmonary Artery (PMID 34478853)
- Glyburide inhibits the reaction [the compound deficiency results in increased vasoconstriction], in Kidney (PMID 8156633)
- [Halothane co-treated with the compound deficiency] inhibits the reaction [Serotonin results in increased vasoconstriction], in Pulmonary Artery (PMID 11736687)
- mangiferin inhibits the reaction [the compound deficiency results in increased vasoconstriction], in Lung (PMID 9692515)
- Meclofenamic Acid inhibits the reaction [the compound deficiency results in increased vasoconstriction], in Lung, Blood Vessels (PMID 7291593)
- Nifedipine inhibits the reaction [the compound deficiency promotes the reaction [EDN1 protein results in increased vasoconstriction]], in Pulmonary Artery (PMID 34478853)
- the compound deficiency promotes the reaction [EDN1 protein results in increased vasoconstriction], in Pulmonary Artery (PMID 34478853)
- the compound deficiency results in increased vasoconstriction, in Lung (PMID 10746533, 2817583, 9362105)
- the compound deficiency results in increased vasoconstriction, in Lung, Blood Vessels (PMID 131695, 16129789, 2799109)
- the compound deficiency results in increased vasoconstriction, in Kidney (PMID 8156633)
- the compound deficiency results in increased vasoconstriction, in Pulmonary Artery (PMID 16368379)
- the compound inhibits the reaction [the compound deficiency results in increased vasoconstriction], in Lung, Blood Vessels (PMID 7291593)
- Pergolide promotes the reaction [the compound deficiency results in increased vasoconstriction], in Lung, Blood Vessels (PMID 16129789)
- [Potassium Chloride co-treated with the compound deficiency] results in increased vasoconstriction, in Lung, Arterioles (PMID 10839955)
- Propranolol inhibits the reaction [the compound deficiency results in increased vasoconstriction], in Lung, Blood Vessels (PMID 2799109)
- Tadalafil inhibits the reaction [the compound deficiency results in increased vasoconstriction], in Pulmonary Artery (PMID 16368379)
- tempol inhibits the reaction [the compound deficiency promotes the reaction [EDN1 protein results in increased vasoconstriction]], in Pulmonary Artery (PMID 34478853)
- Theophylline inhibits the reaction [the compound deficiency results in increased vasoconstriction], in Lung (PMID 9362105)
- Verapamil inhibits the reaction [[Halothane co-treated with the compound deficiency] inhibits the reaction [Serotonin results in increased vasoconstriction]], in Pulmonary Artery (PMID 11736687)
- 9-(2-hydroxy-3-nonyl)adenine promotes the reaction [the compound deficiency results in increased vasodilation], in Brain, Arterioles (PMID 8436613)
- Dipyridamole promotes the reaction [the compound deficiency results in increased vasodilation], in Brain, Arterioles (PMID 8436613)
- Glyburide inhibits the reaction [the compound deficiency results in increased vasodilation], in Carotid Artery, Common (PMID 12873913)
- Indomethacin inhibits the reaction [the compound results in increased vasodilation], in Lung, Arterioles (PMID 10839955)
- [the compound deficiency co-treated with 2-(3,4-dimethoxybenzyl)-7-(1-(1-hydroxyethyl)-4-phenylbutyl)-5-methylimidazo(5,1-f)(1,2,4)triazin-4 (3H)-one co-treated with treprostinil] results in increased vasodilation, in Aorta (PMID 24899690)
- [the compound deficiency co-treated with 2-(3,4-dimethoxybenzyl)-7-(1-(1-hydroxyethyl)-4-phenylbutyl)-5-methylimidazo(5,1-f)(1,2,4)triazin-4 (3H)-one] promotes the reaction [treprostinil results in increased vasodilation], in Pulmonary Artery (PMID 24899690)
- the compound deficiency inhibits the reaction [2-(3,4-dimethoxybenzyl)-7-(1-(1-hydroxyethyl)-4-phenylbutyl)-5-methylimidazo(5,1-f)(1,2,4)triazin-4 (3H)-one promotes the reaction [spermine nitric oxide complex results in increased vasodilation]], in Pulmonary Artery (PMID 24899690)
- the compound deficiency inhibits the reaction [2-(3,4-dimethoxybenzyl)-7-(1-(1-hydroxyethyl)-4-phenylbutyl)-5-methylimidazo(5,1-f)(1,2,4)triazin-4 (3H)-one promotes the reaction [spermine nitric oxide complex results in increased vasodilation]], in Aorta (PMID 24899690)
- the compound deficiency results in increased vasodilation, in Brain, Arterioles (PMID 8436613)
- the compound deficiency results in increased vasodilation, in Carotid Artery, Common (PMID 12873913)
- the compound results in increased vasodilation, in Lung, Arterioles (PMID 10839955)
- Theophylline inhibits the reaction [9-(2-hydroxy-3-nonyl)adenine promotes the reaction [the compound deficiency results in increased vasodilation]], in Brain, Arterioles (PMID 8436613)
- Theophylline inhibits the reaction [Dipyridamole promotes the reaction [the compound deficiency results in increased vasodilation]], in Brain, Arterioles (PMID 8436613)
- the compound deficiency results in decreased xenobiotic catabolic process, in Liver, Microsomes (PMID 7483660)
- [the compound deficiency results in decreased xenobiotic catabolic process] which results in decreased metabolism of hydrazine, in Liver, Microsomes (PMID 7483660)
- the compound results in increased xenobiotic catabolic process, in Liver, Microsomes (PMID 9929512)
- [the compound results in increased xenobiotic catabolic process] which results in increased degradation of 3,5,5-trimethylhexanoylferrocene, in Liver, Microsomes (PMID 9929512)
- [[the compound results in increased xenobiotic catabolic process] which results in increased degradation of 3,5,5-trimethylhexanoylferrocene] which results in increased abundance of Iron, in Liver, Microsomes (PMID 9929512)

Compound: Oxygen (MeSH D010100)
